Pathway figure: H-NS: an overarching regulator of the Vibrio cholerae life cycle
Paper: H-NS: an overarching regulator of the Vibrio cholerae life cycle. Julio C. Ayala, et al. Res Microbiol. ;168(1):16-25. PMC5241179, F4

Caption: In a low-cell-density community, the c-di-GMP content is elevated, resulting in expression and activation of VpsR and VpsT. Motility is diminished by binding of H-NS to the flrA promoter and inhibition of FlrA by c-di-GMP. In a high-cell-density community, HapR is expressed to lower the c-di-GMP pool and terminate transcription of vpsT. Environmental stress and the absence of VpsT favor expression of RpoS. RpoS further diminishes the c-di-GMP pool to enhance the activity of FlrA and activates expression of IHF that lessens H-NS occupancy at the flrA promoter. In addition, initiation of flrA transcription by σS is more resistant to H-NS remaining bound to the promoter. Downregulated or inactive transcription factors, as well as disabled regulatory conections, are represented in light graey font. Symbols: ↓, positive regulation; ⊥, negative regulation.
